A novel exopolysaccharide elicitor from endophytic fungus Gilmaniella sp. AL12 on volatile oils accumulation in Atractylodes lancea
A novel exopolysaccharide elicitor from endophytic fungus Gilmaniella sp. AL12 on volatile oils accumulation in Atractylodes lancea. Fei Chen, et al. Sci Rep. 2016;6:34735. PMC5050437, Figure 7

Related proteins identified from A. lancea in this study: (1) MBL pathway (green color): Mannan-binding lectin. (2) G protein signal transduction pathway (sky-blue color): GDP-mannose-dependent alpha-(1–6)-phosphatidylinositol monomannoside mannosyltransferase, mannosyltransferase; Mannosyltransferase; GTP binding signal recognition particle protein; RhoGEF; Protein synthesis factor GTP-binding protein; Rho GTPase-activating protein 19 isoform X5; Adenylyl cyclase. (3) Protein kinase (yellow color): Receptor-like protein kinase 3; Adenylate kinase B; Phosphoprotein; Phosphoglycerate kinase. (4) Mannose pathway (carmine color): Hexokinase; Chlorophyll a/b binding protein; Ribulose bisphosphate carboxylase; ATP synthesis enzymes; Redox enzymes depend on NADH/NAD. (5) Terpenoids biosynthesis pathway (red color): Cytochrome P450; Epoxide hydrolase. The blue dotted box represents previous finding that AL12 could enhance volatile oil accumulation mediated by Ca2+-CaM, protein phosphorylation and many signalling molecules, such as NO, H2O2, salicylic acid, jasmonic acid, and brassinolide.

Candidate Homo sapiens genes, from OCR of the figure and alias matching: MBL2, HMOX2
